Timeline of critical discoveries related to the IL-23 pathway
IL-23 past, present, and future: a roadmap to advancing IL-23 science and therapy. James G. Krueger, et al. Front Immunol. 2024;15(NA). PMC11056518, F2

Timeline of critical discoveries related to the IL-23 pathway. Prior to the discovery of IL-23, the accepted paradigm proposed to divide CD4+ Th cells into 2 subsets (IFN-γ–producing Th1 cells and IL-4–producing Th2 cells) to explain the tendency of T cells to diverge into those that drive either a cellular or humoral immune response (29). However, this binary hypothesis did not explain the full spectrum of immune responses. IFN-γ–producing Th1 cells and IL-4–producing Th2 cells are dependent on STAT1 and STAT6, respectively, which did not adequately explain the regulation of STAT3-dependent CD4+ T cells in autoimmunity and infection. In addition, neutrophil recruitment and activation are major hallmarks of inflammation, and Th1 and Th2 cells do not promote significant neutrophil-mediated tissue injury. Following its discovery (30), IL-23 was shown to be essential for development of experimental autoimmune encephalomyelitis and was implicated in the growth, expansion, and survival of a subset of pathogenic T lymphocytes characterized by the production of IL-17A, IL-17F, IL-6, and TNF that is distinct from Th1 and Th2 cells, now known as Th17 cells (31, 32). TGF-β and IL-6 were later shown to be required to facilitate differentiation of naive T cells into Th17 cells (33–35), and the IL-23 signaling pathway was then linked to IMIDs by GWAS that identified variants of the IL23R gene that are associated with IBD and psoriatic disease susceptibility (36, 37). A little more than a decade later, the first phase 3 clinical trial results showing efficacy of an IL-23p19 subunit inhibitor (guselkumab) in an IMID (PsO) were published, followed over the next several years by results in PsA, CD, and UC (3–7, 38). CD, Crohn’s disease; GM-CSF, granulocyte macrophage colony-stimulating factor; GWAS, genome-wide association study; IBD, inflammatory bowel disease; IFN-γ, interferon-γ; IL, interleukin; IL23R, IL-23 receptor gene; IMID, immune-mediated inflammatory disease; PsA, psoriatic arthritis; PsO, psoriasis; STAT, signal transducer and activator of transcription; TGF-β, transforming growth factor-β; Th, T helper; UC, ulcerative colitis

Possible Homo sapiens genes, matched automatically to the figure's text: NELFCD, IL37, IL23A, IL6, S100A10, EXOSC3, CSF2, CD4, IL17A, KLK3, PLAG1, PROS1, NPEPPS, PSAT1
